Pathway figure: Molecular mechanisms of ID1-mediated BMP signaling pathway to control GLP-1 secretion in GLUTag cells
Paper: ID1-Mediated BMP Signaling Pathway Potentiates Glucagon-Like Peptide-1 Secretion in Response to Nutrient Replenishment. Jae Woong Jeong, et al. Int J Mol Sci. 2020 Jun;21(11):3824. PMC7311998, F5
Automatic matches of the figure's words to Homo sapiens gene names (unchecked): BMP4, BMPR2, SMAD1, SMAD5, SMAD9, ID1

Caption: Molecular mechanisms of ID1-mediated BMP signaling pathway to control GLP-1 secretion in GLUTag cells. Change of nutrient status modulated ID1-mediated GLP-1 secretion in GLUTag cells. (A) Inhibition of BMP signaling by nutrient starvation and LDN193189 suppressed GLP-1 secretion. (B) Activation of BMP signaling by nutrient replenishment and BMP4 potentiated GLP-1 secretion in GLUTag cells.
